Relations of Homo sapiens TALDO1 in HumanCyc, through Pathway Commons
These relations were computed from reaction records, so a cited paper may support only one of the underlying steps.

TALDO1 catalyses a step that follows the step catalysed by ALDOA [PMID 2649152, 3355497, 6696436, 7717389, 8300619, 10869557 and 6 more]; ALDOB [PMID 2469152, 3355497, 6696436, 6765112, 7717389, 8300619 and 8 more]; ALDOC [PMID 3355497, 4982047, 6696436, 6765112, 7717389, 8300619 and 8 more]; DERA [PMID 8300619, 10869557, 11283793, 15877206, 18331807, 18987987 and 3 more]; GAPDH [PMID 3170585, 10714828, 11283793]; GAPDHS [PMID 10714828, 11283793, 21269272]; SHPK [PMID 8300619, 10869557, 11283793, 15877206, 18186520, 18331807 and 5 more]; TKFC [PMID 4688871, 8300619, 10869557, 11283793, 13093749, 15877206 and 8 more]; TPI1 [PMID 999838, 11283793].
TALDO1 catalyses a step that precedes the step catalysed by GFPT1 [PMID 1460020, 8300619, 10198162, 10869557, 11283793, 11842094 and 1 more]; GFPT2 [PMID 1460020, 8300619, 10198162, 10869557, 11283793, 11842094 and 1 more]; GNPDA1 [PMID 11283793]; GNPDA2 [PMID 11283793]; GPI [PMID 819039, 2241164, 7989588, 8300619, 8530082, 10869557 and 4 more]; MPI [PMID 3080572, 8300619, 8307007, 9525984, 9585601, 10869557 and 4 more]; PFKFB1 [PMID 2837207, 3052289, 7574501, 8300619, 9464277, 10095107 and 4 more]; PFKFB2 [PMID 2837207, 3052289, 7574501, 8300619, 9464277, 10095107 and 4 more]; PFKFB3 [PMID 2837207, 3052289, 7574501, 8300619, 9464277, 10095107 and 4 more]; PFKFB4 [PMID 2837207, 3052289, 7574501, 8300619, 8830046, 9464277 and 4 more]; PFKL [PMID 2960695, 6444721, 6451249, 7825568, 8117307, 8300619 and 3 more]; PFKM [PMID 2960695, 4241008, 6444721, 6451249, 7825568, 8117307 and 3 more]; PFKP [PMID 2960695, 4241008, 6444721, 6451249, 7825568, 8117307 and 3 more].